Malonyl-CoA biosynthesis in Chlorobaculum tepidum (strain ATCC 49652 / DSM 12025 / NBRC 103806 / TLS) (Chlorobium tepidum)

Class: Lipid metabolism

Sub-pathway: malonyl-CoA from acetyl-CoA
Step 1 of 1: Acetyl-coenzyme A carboxylase carboxyl transferase subunit alpha, gene accA (CT0161), UniProt Q8KG09, EC 2.1.3.15
  N(6)-carboxybiotinyl-L-lysyl-[protein] + acetyl-CoA = N(6)-biotinyl-L-lysyl-[protein] + malonyl-CoA [RHEA:54728]
  Location: Cytoplasm
  Function: Component of the acetyl coenzyme A carboxylase (ACC) complex. First, biotin carboxylase catalyzes the carboxylation of biotin on its carrier protein (BCCP) and then the CO(2) group is transferred by the carboxyltransferase to acetyl-CoA to form malonyl-CoA.
  Evidence for the pathway: by sequence model
Step 1 of 1: Acetyl-coenzyme A carboxylase carboxyl transferase subunit beta, gene accD (CT1555), UniProt Q8KC71, EC 2.1.3.15
  N(6)-carboxybiotinyl-L-lysyl-[protein] + acetyl-CoA = N(6)-biotinyl-L-lysyl-[protein] + malonyl-CoA [RHEA:54728]
  Cofactors: Zn(2+)
  Location: Cytoplasm
  Evidence for the pathway: by sequence model
